Reaction: diphosphate (MNXM11) + AMP (MNXM728294) + (11Z)-octadecenoyl-CoA (MNXM728520) = ATP (MNXM3) + octadecenoate (MNXM65309) + CoA (MNXM727276)
Not balanced or not checked.

The same reaction in each source database:
- ModelSEED: ATP + CoA + octadecenoate = PPi + AMP + (11Z)-octadecenoyl-coa

Names: long-chain acyl-CoA synthetase (18:1(11Z)); R_FACOAL18111Z

Source identifiers: ModelSEED rxn34956
MetaNetX MNXR180771
